PDGFRA (Homo sapiens): relations recorded in Comparative Toxicogenomics Database
Gene-to-gene relations here were derived automatically, often by joining two papers through a shared chemical. They need not mean that one gene acts on the other.

PDGFRA has its expression controlled by GLI1 [PMID 22087285]; GLI2 [PMID 22087285]; INS [PMID 28628672]; NOG [PMID 27188386]; PPARA [PMID 19710929].
PDGFRA has its state changed by F2; VEGFA [PMID 16888808].
PDGFRA is affected by 2,2-(2-Chlorophenyl-4'-chlorophenyl)-1,1-dichloroethene [PMID 19422813]; 3-isobutyl-1-methyl-7H-xanthine [PMID 28628672]; 4,4'-sulfonyldiphenol [PMID 25912373, 31601247, 31683443]; 5-aza-2'-deoxycytidine [PMID 23300844]; Arsenic [PMID 21291286]; Copper [PMID 20971185]; DDD [PMID 19422813]; DDE [PMID 19422813]; Dasatinib [PMID 18619723]; N(alpha)-methyl-L-tryptophan [PMID 31054353]; Nor-9-carboxy-delta9-THC [PMID 30521419]; S-(1,2-dichlorovinyl)-L-cysteine [PMID 35811015]; Vitamin E [PMID 19244175]; aflatoxin B1 [PMID 27153756, 28943387]; aldrin [PMID 19422813]; all-trans-retinoic acid [PMID 16604517, 21934132, 23724009]; arsenite(3-) [PMID 23974009]; benzo[a]pyrene [PMID 22316170, 22610609, 27901495]; bisphenol A [PMID 12604637, 28628672, 29275510, 30248606, 31601247, 32622090 and 2 more]; bisphenol F [PMID 28628672]; cadmium atom [PMID 17125913, 29741670]; cadmium dichloride [PMID 17125913, 33129824]; cisplatin [PMID 23300844]; cyclosporin A [PMID 27989131]; dermatan sulfate [PMID 16945567].
PDGFRA is affected by dexamethasone [PMID 28628672]; dieldrin [PMID 19422813]; dorsomorphin [PMID 27188386]; doxorubicin [PMID 29803840]; folic acid [PMID 29546377]; formaldehyde [PMID 18045764]; fulvestrant [PMID 17125913, 31601247]; genistein [PMID 22228119, 25031359]; heparin [PMID 16945567]; imatinib methanesulfonate [PMID 15786421, 17614352, 22447953]; indometacin [PMID 28628672]; iron dichloride [PMID 35984750]; lead(0) [PMID 32458983]; masitinib [PMID 19789626]; methylarsonous acid [PMID 22108045, 25177542]; methylisothiazolinone [PMID 31629900]; methylmercury chloride [PMID 34328791]; panobinostat [PMID 26272509, 27188386]; pentanal [PMID 26079696]; phenylmercury acetate [PMID 26272509, 27188386]; pirinixic acid [PMID 19710929]; ponatinib [PMID 19878872, 21482694, 21561767]; progesterone [PMID 17614352]; propanal [PMID 26079696]; protein kinase inhibitor [PMID 26385185].
PDGFRA is affected by raloxifene hydrochloride [PMID 14699072]; silicon dioxide [PMID 25895662]; sodium chloride [PMID 23634900]; sorafenib [PMID 21482694]; sunitinib [PMID 21482694, 31533062]; temozolomide [PMID 31758290]; thapsigargin [PMID 22378314]; trichostatin A [PMID 24935251, 26272509, 27188386]; tunicamycin [PMID 22378314]; valproic acid [PMID 19136453, 23179753, 24383497, 24896083, 24935251, 25979313 and 3 more]; vorinostat [PMID 26272509, 27188386]; zoledronic acid [PMID 24714768].
PDGFRA is in a complex with FIP1L1; PTK2B.